Ortholog: erythrin-vacuolar iron transport family protein
KEGG ortholog K22737
Symbol: mbfA

[Functional classification]
KEGG Orthology (KO) > Brite Hierarchies > Protein families: signaling and cellular processes > Transporters
Transporters > Other transporters > Electrochemical potential-driven transporters

[Cross-references]
COG: COG1633
TC: 2.A.89.2

[References]
Bhubhanil S et al. Roles of Agrobacterium tumefaciens membrane-bound ferritin (MbfA) in iron transport and resistance to iron under acidic conditions. Microbiology 160:863-71 (2014) doi:10.1099/mic.0.076802-0
